MNXR158872: 3-Phospho-D-Glyceroyl-Phosphate:Alpha-D-Glucose-1-Phosphate 6-Phosphotransferase

Reaction: alpha-D-glucose 1,6-bisphosphate (MNXM1102141) + H(+) (MNXM1) + (2R)-3-phosphoglycerate (MNXM727604) = D-glucopyranose 1-phosphate (MNXM1364212) + (2R)-3-phospho-glyceroyl phosphate (MNXM1364464)
Mass and charge balanced.
Compounds:
- alpha-D-glucose 1,6-bisphosphate (MNXM1102141; chebi:58392), C6H10O12P2, charge -4, SMILES O=P([O-])([O-])OC[C@H]1O[C@H](OP(=O)([O-])[O-])[C@H](O)[C@@H](O)[C@@H]1O
- H(+) (MNXM1; mnx:PROTON), H, charge 1, SMILES [H+]
- (2R)-3-phosphoglycerate (MNXM727604; chebi:58272), C3H4O7P, charge -3, SMILES O=C([O-])[C@H](O)COP(=O)([O-])[O-]
- D-glucopyranose 1-phosphate (MNXM1364212; chebi:57629), C6H11O9P, charge -2, SMILES O=P([O-])([O-])OC1O[C@H](CO)[C@@H](O)[C@H](O)[C@H]1O
- (2R)-3-phospho-glyceroyl phosphate (MNXM1364464; chebi:57604), C3H4O10P2, charge -4, SMILES O=C(OP(=O)([O-])[O-])[C@H](O)COP(=O)([O-])[O-]

The same reaction in each source database:
- BiGG HMR_8585 (3-Phospho-D-Glyceroyl-Phosphate:Alpha-D-Glucose-1-Phosphate 6-Phosphotransferase): 3-Phospho-D-glycerate + D-Glucose 1,6-Bisphosphate = 3-Phospho-D-glyceroyl phosphate + D-Glucose 1-phosphate
